Pathway: glycolate biosynthesis
Organism: Pseudomonas syringae pv. syringae (strain B728a)

Class: Organic acid metabolism

Sub-pathway: glycolate from 2-phosphoglycolate
Step 1 of 1: Phosphoglycolate phosphatase, gene Psyr_4610, UniProt Q4ZMI2, EC 3.1.3.18
  2-phosphoglycolate + H2O = glycolate + phosphate [RHEA:14369]
  Cofactors: Mg(2+)
  Evidence for the pathway: by sequence model
